One subsystem of Koduru2022 - Leuconostoc mesenteroides subsp. mesenteroides ATCC 8293 (BioModels MODEL2311240001), a genome-scale metabolic model of Leuconostoc mesenteroides subsp. mesenteroides ATCC 8293: 9 reactions and 6 genes.

1. alanine racemase, EC 5.1.1.1
   L-Alanine -> D-Alanine  (cytoplasm)
   Genes: alr or alr or alr

2. D-alanine-D-alanine ligase (reversible), EC 6.3.2.4
   2 D-Alanine + Adenosine triphosphate -> Adenosine diphosphate + D-Alanyl-D-alanine + Proton + Phosphate  (cytoplasm)
   Genes: LEUM_RS01275

3. D-alanine-D-lactate ligase (reversible), EC 6.1.2.1
   D-Alanine + Adenosine triphosphate + D-Lactate <-> Adenosine diphosphate + D-Alanyl-D-lactate + Phosphate  (cytoplasm)
   Genes: LEUM_RS01275

4. L-aspartate 1-decarboxylase, EC 4.1.1.11
   L-Aspartate + Proton -> beta-Alanine + Carbon dioxide  (cytoplasm)

5. 4-aminobutyrate aminotransferase, EC 2.6.1.19
   2-Oxoglutarate + beta-Alanine <-> L-Glutamate + Malonate semialdehyde  (cytoplasm)
   Genes: LEUM_RS02715

6. glutamate racemase, EC 5.1.1.3
   L-Glutamate -> D-Glutamate  (cytoplasm)
   Genes: racE

7. UDP-N-acetylmuramoyl-L-alanyl-D-glutamate synthetase, EC 6.3.2.9
   Adenosine triphosphate + D-Glutamate + UDP-N-acetylmuramoyl-L-alanine -> Adenosine diphosphate + Proton + Phosphate + UDP-N-acetylmuramoyl-L-alanyl-D-glutamate  (cytoplasm)
   Genes: murD

8. pantothenate synthase, EC 6.3.2.1
   beta-Alanine + Adenosine triphosphate + (R)-Pantoate -> Adenosine monophosphate + Proton + (R)-Pantothenate + Diphosphate  (cytoplasm)

9. UDP-N-acetylmuramoyl-L-alanine synthetase, EC 6.3.2.8
   L-Alanine + Adenosine triphosphate + UDP-N-acetylmuramate <-> Adenosine diphosphate + Proton + Phosphate + UDP-N-acetylmuramoyl-L-alanine  (cytoplasm)
   Genes: murC

Genes: LEUM_RS02715, alr, racE, LEUM_RS01275, murC, murD

Subsystem: Other amino acid metabolism